Target: proprotein convertase subtilisin/kexin type 2
Class: enzyme
Family: S8: Subtilisin
Genes: human PCSK2; mouse Pcsk2; rat Pcsk2

Ligands:
- peptide 18 [PMID: 24350995] (inhibitor, inhibition; pKi 9.6; human; PMID 24350995)